Relations of Homo sapiens HUWE1 in Comparative Toxicogenomics Database, through Pathway Commons
Gene-to-gene relations here were derived automatically, often by joining two papers through a shared chemical. They need not mean that one gene acts on the other.

HUWE1 changes the state of MCL1 [PMID 36346691].
HUWE1 has its expression controlled by FGF2 [PMID 37664457]; INS [PMID 28628672]; NAT10 [PMID 35877022].
HUWE1 has its state changed by AQP7 [PMID 11972053, 32406909]; AQP9 [PMID 11972053, 19341753, 32406909]; AS3MT [PMID 28537708, 32406909]; CTSL [PMID 23968587, 32406909]; CXCL8 [PMID 25435355, 28238931]; GSTO1 [PMID 16930657, 32406909]; HSPA1A [PMID 25435355, 31730894]; OGA; PNP [PMID 12928150, 19248796, 32406909]; SLC10A1 [PMID 21507240, 29024779]; SLC51A [PMID 21507240, 32294204]; SLC51B [PMID 21507240, 32294204]; SLCO1B1 [PMID 16479312, 32406909].
HUWE1 is affected by 3-isobutyl-1-methyl-7H-xanthine [PMID 28628672]; 4,4'-sulfonyldiphenol [PMID 28628672, 31945527, 34186270]; Aflatoxin B2 alpha [PMID 30157460]; Arsenic Trioxide [PMID 20458559]; CGP 52608 [PMID 28238834]; Delta(9)-tetrahydrocannabinol [PMID 29691375]; FR900359 [PMID 37730182]; Lactic Acid [PMID 30851411]; S-(1,2-dichlorovinyl)-L-cysteine [PMID 35811015]; acrolein [PMID 32699268]; aflatoxin B1 [PMID 27153756]; alpha-pinene [PMID 32699268]; arsenite(3-) [PMID 32406909]; atrazine [PMID 22378314]; benzo[a]pyrene [PMID 17879257, 22228805, 25435355, 25690898, 27901495]; benzo[e]pyrene [PMID 30157460]; bis(2-chloroethyl) sulfide [PMID 19845377]; bisphenol A [PMID 31601247, 34186270, 37567409]; bisphenol F [PMID 28628672, 34186270]; caffeine [PMID 35688186]; coumarin [PMID 35688186]; dexamethasone [PMID 28628672]; dicrotophos [PMID 28302478]; doxorubicin [PMID 16404146]; enzyme inhibitor [PMID 23301498].
HUWE1 is affected by glycochenodeoxycholic acid [PMID 21507240]; hexadecanoic acid [PMID 28073184]; indometacin [PMID 28628672]; ivermectin [PMID 32959892]; lipopolysaccharide [PMID 35811015]; methapyrilene [PMID 30157460]; ozone [PMID 32699268]; perfluorooctane-1-sulfonic acid [PMID 24301089]; polychlorobiphenyl [PMID 21334430]; ribonucleotide; sodium arsenite [PMID 33939924]; valproic acid [PMID 29154799]; volatile organic compound [PMID 32699268].
HUWE1 is in a complex with CAPRIN1; G3BP1; MCL1; RORA; USP9X.